MORN1
Organism: Homo sapiens
Identifier: Q5T089
Protein name: MORN repeat-containing protein 1

Regulation collected from pathway and interaction resources:
ESR2 (Estrogen receptor beta) regulates transcription of MORN1 [PAZAR; PMID 21235772]
SMARCA4 (SWI/SNF-related matrix-associated actin-dependent regulator of chromatin subfamily A member 4) regulates transcription of MORN1 [PAZAR; PMID 19505939]

Intercellular roles and location: intracellular